EC 2.5.1.63: adenosyl-fluoride synthase

Reaction catalysed:
- fluoride + S-adenosyl-L-methionine = 5'-deoxy-5'-fluoroadenosine + L-methionine
Other names: fluorinase
Class: Transferases (EC 2.-.-.-) > Transferring alkyl or aryl groups, other than methyl groups (EC 2.5.-.-) > Transferring alkyl or aryl groups, other than methyl groups (EC 2.5.1.-)
Rhea reactions: fluoride + S-adenosyl-L-methionine = 5'-deoxy-5'-fluoroadenosine + L-methionine (RHEA:16661)

Swiss-Prot proteins (5 in 5 organisms):
- Actinoplanes sp. (strain N902-109): flA3 (R4LHX8)
- Actinopolyspora mzabensis: SAMN04487820_1174 (A0A1G9FQX8)
- Nocardia brasiliensis (strain ATCC 700358 / HUJEG-1): flA2 (W8JNL4)
- Streptantibioticus cattleyicolor (Streptomyces cattleya): flA (Q70GK9)
- Streptomyces sp: flA1 (W0W999)
